trametinib (part 4 of 4)
Homo sapiens, Comparative Toxicogenomics Database, MeSH C560077

- [sotorasib co-treated with trametinib co-treated with NVP-BKM120] results in decreased expression of SPNS3 mRNA (PMID 36139627)
- [sotorasib co-treated with trametinib co-treated with NVP-BKM120] results in decreased expression of SPOCD1 mRNA (PMID 36139627)
- [sotorasib co-treated with trametinib co-treated with NVP-BKM120] results in decreased expression of SPON1 mRNA (PMID 36139627)
- [sotorasib co-treated with trametinib co-treated with NVP-BKM120] results in increased expression of SPSB1 mRNA (PMID 36139627)
- [sotorasib co-treated with trametinib co-treated with NVP-BKM120] results in decreased expression of SPTB mRNA (PMID 36139627)
- [sotorasib co-treated with trametinib co-treated with NVP-BKM120] results in decreased expression of SPTBN4 mRNA (PMID 36139627)
- [sotorasib co-treated with trametinib co-treated with NVP-BKM120] results in decreased expression of SRXN1 mRNA (PMID 36139627)
- [sotorasib co-treated with trametinib co-treated with NVP-BKM120] results in decreased expression of ST3GAL1 mRNA (PMID 36139627)
- [sotorasib co-treated with trametinib co-treated with NVP-BKM120] results in decreased expression of STAMBPL1 mRNA (PMID 36139627)
- [sotorasib co-treated with trametinib co-treated with NVP-BKM120] results in increased expression of STAM-DT mRNA (PMID 36139627)
- physapubescin B inhibits the reaction [trametinib results in increased phosphorylation of STAT3 protein] (PMID 33035574)
- [sotorasib co-treated with trametinib co-treated with NVP-BKM120] results in decreased expression of STC1 mRNA (PMID 36139627)
- [sotorasib co-treated with trametinib co-treated with NVP-BKM120] results in decreased expression of STK17A mRNA (PMID 36139627)
- [sotorasib co-treated with trametinib co-treated with NVP-BKM120] results in decreased expression of STN1 mRNA (PMID 36139627)
- [sotorasib co-treated with trametinib co-treated with NVP-BKM120] results in decreased expression of STOM mRNA (PMID 36139627)
- [sotorasib co-treated with trametinib co-treated with NVP-BKM120] results in increased expression of SULF2 mRNA (PMID 36139627)
- [sotorasib co-treated with trametinib co-treated with NVP-BKM120] results in decreased expression of SULT2B1 mRNA (PMID 36139627)
- [sotorasib co-treated with trametinib co-treated with NVP-BKM120] results in decreased expression of SYCP2 mRNA (PMID 36139627)
- [sotorasib co-treated with trametinib co-treated with NVP-BKM120] results in increased expression of SYNC mRNA (PMID 36139627)
- [sotorasib co-treated with trametinib co-treated with NVP-BKM120] results in decreased expression of SYNE3 mRNA (PMID 36139627)
- [sotorasib co-treated with trametinib co-treated with NVP-BKM120] results in decreased expression of SYT12 mRNA (PMID 36139627)
- [sotorasib co-treated with trametinib co-treated with NVP-BKM120] results in decreased expression of SYT5 mRNA (PMID 36139627)
- [sotorasib co-treated with trametinib co-treated with NVP-BKM120] results in decreased expression of SYTL2 mRNA (PMID 36139627)
- [sotorasib co-treated with trametinib co-treated with NVP-BKM120] results in increased expression of TAC3 mRNA (PMID 36139627)
- [sotorasib co-treated with trametinib co-treated with NVP-BKM120] results in increased expression of TAFA2 mRNA (PMID 36139627)
- [sotorasib co-treated with trametinib co-treated with NVP-BKM120] results in increased expression of TAPBPL mRNA (PMID 36139627)
- [sotorasib co-treated with trametinib co-treated with NVP-BKM120] results in increased expression of TAPT1-AS1 mRNA (PMID 36139627)
- [sotorasib co-treated with trametinib co-treated with NVP-BKM120] results in decreased expression of TBX4 mRNA (PMID 36139627)
- [sotorasib co-treated with trametinib co-treated with NVP-BKM120] results in decreased expression of TCAF2 mRNA (PMID 36139627)
- [sotorasib co-treated with trametinib co-treated with NVP-BKM120] results in increased expression of TCHH mRNA (PMID 36139627)
- [sotorasib co-treated with trametinib co-treated with NVP-BKM120] results in decreased expression of TCN1 mRNA (PMID 36139627)
- [sotorasib co-treated with trametinib co-treated with NVP-BKM120] results in increased expression of TEX9 mRNA (PMID 36139627)
- [sotorasib co-treated with trametinib co-treated with NVP-BKM120] results in decreased expression of TFPI2 mRNA (PMID 36139627)
- [sotorasib co-treated with trametinib co-treated with NVP-BKM120] results in decreased expression of TFR2 mRNA (PMID 36139627)
- [sotorasib co-treated with trametinib co-treated with NVP-BKM120] results in decreased expression of TJP3 mRNA (PMID 36139627)
- [sotorasib co-treated with trametinib co-treated with NVP-BKM120] results in increased expression of TLCD1 mRNA (PMID 36139627)
- [sotorasib co-treated with trametinib co-treated with NVP-BKM120] results in decreased expression of TLE6 mRNA (PMID 36139627)
- [sotorasib co-treated with trametinib co-treated with NVP-BKM120] results in decreased expression of TLR1 mRNA (PMID 36139627)
- [sotorasib co-treated with trametinib co-treated with NVP-BKM120] results in increased expression of TLR3 mRNA (PMID 36139627)
- [sotorasib co-treated with trametinib co-treated with NVP-BKM120] results in decreased expression of TLR6 mRNA (PMID 36139627)
- [sotorasib co-treated with trametinib co-treated with NVP-BKM120] results in decreased expression of TM4SF19 mRNA (PMID 36139627)
- [sotorasib co-treated with trametinib co-treated with NVP-BKM120] results in decreased expression of TMC8 mRNA (PMID 36139627)
- [sotorasib co-treated with trametinib co-treated with NVP-BKM120] results in increased expression of TMEM117 mRNA (PMID 36139627)
- [sotorasib co-treated with trametinib co-treated with NVP-BKM120] results in decreased expression of TMEM144 mRNA (PMID 36139627)
- [sotorasib co-treated with trametinib co-treated with NVP-BKM120] results in decreased expression of TMEM156 mRNA (PMID 36139627)
- [sotorasib co-treated with trametinib co-treated with NVP-BKM120] results in decreased expression of TMEM158 mRNA (PMID 36139627)
- [sotorasib co-treated with trametinib co-treated with NVP-BKM120] results in decreased expression of TMEM236 mRNA (PMID 36139627)
- [sotorasib co-treated with trametinib co-treated with NVP-BKM120] results in decreased expression of TMEM25 mRNA (PMID 36139627)
- [sotorasib co-treated with trametinib co-treated with NVP-BKM120] results in increased expression of TMEM255B mRNA (PMID 36139627)
- [sotorasib co-treated with trametinib co-treated with NVP-BKM120] results in decreased expression of TMEM269 mRNA (PMID 36139627)
- [sotorasib co-treated with trametinib co-treated with NVP-BKM120] results in increased expression of TMEM270 mRNA (PMID 36139627)
- [sotorasib co-treated with trametinib co-treated with NVP-BKM120] results in decreased expression of TMEM45A mRNA (PMID 36139627)
- [sotorasib co-treated with trametinib co-treated with NVP-BKM120] results in decreased expression of TMEM92 mRNA (PMID 36139627)
- [sotorasib co-treated with trametinib co-treated with NVP-BKM120] results in increased expression of TMPOP2 mRNA (PMID 36139627)
- [sotorasib co-treated with trametinib co-treated with NVP-BKM120] results in decreased expression of TNFRSF10D mRNA (PMID 36139627)
- [sotorasib co-treated with trametinib co-treated with NVP-BKM120] results in increased expression of TNFSF15 mRNA (PMID 36139627)
- [sotorasib co-treated with trametinib co-treated with NVP-BKM120] results in decreased expression of TNXB mRNA (PMID 36139627)
- [sotorasib co-treated with trametinib co-treated with NVP-BKM120] results in increased expression of TP53I3 mRNA (PMID 36139627)
- [sotorasib co-treated with trametinib co-treated with NVP-BKM120] results in increased expression of TPH1 mRNA (PMID 36139627)
- [sotorasib co-treated with trametinib co-treated with NVP-BKM120] results in decreased expression of TPSP2 mRNA (PMID 36139627)
- [sotorasib co-treated with trametinib co-treated with NVP-BKM120] results in increased expression of TRANK1 mRNA (PMID 36139627)
- [sotorasib co-treated with trametinib co-treated with NVP-BKM120] results in decreased expression of TRIB1 mRNA (PMID 36139627)
- [sotorasib co-treated with trametinib co-treated with NVP-BKM120] results in decreased expression of TRIB2 mRNA (PMID 36139627)
- [sotorasib co-treated with trametinib co-treated with NVP-BKM120] results in increased expression of TRIM22 mRNA (PMID 36139627)
- [sotorasib co-treated with trametinib co-treated with NVP-BKM120] results in increased expression of TRIM29 mRNA (PMID 36139627)
- [sotorasib co-treated with trametinib co-treated with NVP-BKM120] results in decreased expression of TRIM63 mRNA (PMID 36139627)
- [sotorasib co-treated with trametinib co-treated with NVP-BKM120] results in decreased expression of TRIM9 mRNA (PMID 36139627)
- [sotorasib co-treated with trametinib co-treated with NVP-BKM120] results in increased expression of TRMT9B mRNA (PMID 36139627)
- [sotorasib co-treated with trametinib co-treated with NVP-BKM120] results in decreased expression of TRPV2 mRNA (PMID 36139627)
- [sotorasib co-treated with trametinib co-treated with NVP-BKM120] results in decreased expression of TSC22D3 mRNA (PMID 36139627)
- [sotorasib co-treated with trametinib co-treated with NVP-BKM120] results in increased expression of TSNAXIP1 mRNA (PMID 36139627)
- [sotorasib co-treated with trametinib co-treated with NVP-BKM120] results in decreased expression of TTC39A mRNA (PMID 36139627)
- [sotorasib co-treated with trametinib co-treated with NVP-BKM120] results in increased expression of TTPA mRNA (PMID 36139627)
- [sotorasib co-treated with trametinib co-treated with NVP-BKM120] results in increased expression of TUBA1A mRNA (PMID 36139627)
- [sotorasib co-treated with trametinib co-treated with NVP-BKM120] results in decreased expression of TXK mRNA (PMID 36139627)
- [sotorasib co-treated with trametinib co-treated with NVP-BKM120] results in decreased expression of UAP1L1 mRNA (PMID 36139627)
- [sotorasib co-treated with trametinib co-treated with NVP-BKM120] results in increased expression of UBA7 mRNA (PMID 36139627)
- [sotorasib co-treated with trametinib co-treated with NVP-BKM120] results in increased expression of UFSP1 mRNA (PMID 36139627)
- [sotorasib co-treated with trametinib co-treated with NVP-BKM120] results in decreased expression of UHRF2 mRNA (PMID 36139627)
- [sotorasib co-treated with trametinib co-treated with NVP-BKM120] results in decreased expression of UPK1A mRNA (PMID 36139627)
- [sotorasib co-treated with trametinib co-treated with NVP-BKM120] results in decreased expression of UPK1A-AS1 mRNA (PMID 36139627)
- [sotorasib co-treated with trametinib co-treated with NVP-BKM120] results in increased expression of UPK3B mRNA (PMID 36139627)
- [sotorasib co-treated with trametinib co-treated with NVP-BKM120] results in decreased expression of USH1G mRNA (PMID 36139627)
- [sotorasib co-treated with trametinib co-treated with NVP-BKM120] results in increased expression of USP3-AS1 mRNA (PMID 36139627)
- [sotorasib co-treated with trametinib co-treated with NVP-BKM120] results in increased expression of USP46-DT mRNA (PMID 36139627)
- [sotorasib co-treated with trametinib co-treated with NVP-BKM120] results in decreased expression of VDR mRNA (PMID 36139627)
- [sotorasib co-treated with trametinib co-treated with NVP-BKM120] results in decreased expression of VEPH1 mRNA (PMID 36139627)
- [sotorasib co-treated with trametinib co-treated with NVP-BKM120] results in decreased expression of VGF mRNA (PMID 36139627)
- [sotorasib co-treated with trametinib co-treated with NVP-BKM120] results in increased expression of VN1R51P mRNA (PMID 36139627)
- [sotorasib co-treated with trametinib co-treated with NVP-BKM120] results in increased expression of VTN mRNA (PMID 36139627)
- [sotorasib co-treated with trametinib co-treated with NVP-BKM120] results in decreased expression of VTRNA1-3 mRNA (PMID 36139627)
- [sotorasib co-treated with trametinib co-treated with NVP-BKM120] results in decreased expression of WASF3 mRNA (PMID 36139627)
- [sotorasib co-treated with trametinib co-treated with NVP-BKM120] results in decreased expression of WFDC10B mRNA (PMID 36139627)
- [sotorasib co-treated with trametinib co-treated with NVP-BKM120] results in increased expression of WFDC21P mRNA (PMID 36139627)
- [sotorasib co-treated with trametinib co-treated with NVP-BKM120] results in decreased expression of WNT10B mRNA (PMID 36139627)
- [sotorasib co-treated with trametinib co-treated with NVP-BKM120] results in decreased expression of WNT11 mRNA (PMID 36139627)
- [sotorasib co-treated with trametinib co-treated with NVP-BKM120] results in decreased expression of WNT2B mRNA (PMID 36139627)
- [sotorasib co-treated with trametinib co-treated with NVP-BKM120] results in increased expression of WNT4 mRNA (PMID 36139627)
- [sotorasib co-treated with trametinib co-treated with NVP-BKM120] results in increased expression of WNT7B mRNA (PMID 36139627)
- [sotorasib co-treated with trametinib co-treated with NVP-BKM120] results in decreased expression of WNT8B mRNA (PMID 36139627)
- [sotorasib co-treated with trametinib co-treated with NVP-BKM120] results in increased expression of XAF1 mRNA (PMID 36139627)
- [sotorasib co-treated with trametinib co-treated with NVP-BKM120] results in increased expression of ZACN mRNA (PMID 36139627)
- [sotorasib co-treated with trametinib co-treated with NVP-BKM120] results in increased expression of ZBED3-AS1 mRNA (PMID 36139627)
- [sotorasib co-treated with trametinib co-treated with NVP-BKM120] results in decreased expression of ZC3H6 mRNA (PMID 36139627)
- [sotorasib co-treated with trametinib co-treated with NVP-BKM120] results in increased expression of ZDHHC8BP mRNA (PMID 36139627)
- [sotorasib co-treated with trametinib co-treated with NVP-BKM120] results in decreased expression of ZNF165 mRNA (PMID 36139627)
- [sotorasib co-treated with trametinib co-treated with NVP-BKM120] results in increased expression of ZNF236-DT mRNA (PMID 36139627)
- [sotorasib co-treated with trametinib co-treated with NVP-BKM120] results in decreased expression of ZNF491 mRNA (PMID 36139627)
- [sotorasib co-treated with trametinib co-treated with NVP-BKM120] results in decreased expression of ZNF556 mRNA (PMID 36139627)
- [sotorasib co-treated with trametinib co-treated with NVP-BKM120] results in increased expression of ZNF596 mRNA (PMID 36139627)
- [sotorasib co-treated with trametinib co-treated with NVP-BKM120] results in decreased expression of ZNF608 mRNA (PMID 36139627)
- [sotorasib co-treated with trametinib co-treated with NVP-BKM120] results in decreased expression of ZNF876P mRNA (PMID 36139627)
- [sotorasib co-treated with trametinib co-treated with NVP-BKM120] results in decreased expression of ZNF93 mRNA (PMID 36139627)
- [sotorasib co-treated with trametinib co-treated with NVP-BKM120] results in increased expression of ZSCAN31 mRNA (PMID 36139627)
- [sotorasib co-treated with trametinib co-treated with NVP-BKM120] results in increased expression of ZWINT mRNA (PMID 36139627)

Effects on cell and tissue processes:
- trametinib results in increased apoptotic process, in Melanocytes, Cell Line, Tumor (PMID 30339727)
- trametinib results in increased ATP export, in Melanocytes, Cell Line, Tumor (PMID 30339727)
- [Chloroquine results in increased susceptibility to trametinib] which results in decreased cell chemotaxis, in Melanocytes, Cell Line, Tumor (PMID 30339727)
- trametinib promotes the reaction [(+)-JQ1 compound results in increased cell death], in Skin, Cell Line, Tumor (PMID 27169980)
- trametinib promotes the reaction [Vemurafenib promotes the reaction [(+)-JQ1 compound results in increased cell death]], in Skin, Cell Line, Tumor (PMID 27169980)
- trametinib results in increased cell death, in Pluripotent Stem Cells, Myocytes, Cardiac (PMID 31533062)
- [APS-2-79 results in increased susceptibility to trametinib] which results in decreased cell growth, in HCT116 Cells (PMID 27556948)
- [APS-2-79 results in increased susceptibility to trametinib] which results in decreased cell growth, in A549 Cells (PMID 27556948)
- BRAF protein affects the reaction [[APS-2-79 results in increased susceptibility to trametinib] which results in decreased cell growth], in HCT116 Cells (PMID 27556948)
- BRAF protein affects the reaction [[APS-2-79 results in increased susceptibility to trametinib] which results in decreased cell growth], in A549 Cells (PMID 27556948)
- 2-Methoxyestradiol promotes the reaction [[TVB-3664 co-treated with trametinib] results in decreased cell population proliferation], in Melanocytes, Cell Line, Tumor (PMID 37072838)
- [ACACA protein co-treated with trametinib] affects cell population proliferation, in Melanocytes, Cell Line, Tumor (PMID 37072838)
- Arsenic Trioxide promotes the reaction [[TVB-3664 co-treated with trametinib] results in decreased cell population proliferation], in Melanocytes, Cell Line, Tumor (PMID 37072838)
- Atovaquone promotes the reaction [[TVB-3664 co-treated with trametinib] results in decreased cell population proliferation], in Melanocytes, Cell Line, Tumor (PMID 37072838)
- beta-lapachone promotes the reaction [[TVB-3664 co-treated with trametinib] results in decreased cell population proliferation], in Melanocytes, Cell Line, Tumor (PMID 37072838)
- betulin affects the reaction [[BRAF protein affects the susceptibility to [dabrafenib co-treated with trametinib]] which affects cell population proliferation], in Skin, Cell Line, Tumor (PMID 29950559)
- [BRAF protein affects the susceptibility to [dabrafenib co-treated with trametinib]] which affects cell population proliferation, in Skin, Cell Line, Tumor (PMID 29950559)
- Crizotinib promotes the reaction [[TVB-3664 co-treated with trametinib] results in decreased cell population proliferation], in Melanocytes, Cell Line, Tumor (PMID 37072838)
- elesclomol promotes the reaction [[TVB-3664 co-treated with trametinib] results in decreased cell population proliferation], in Melanocytes, Cell Line, Tumor (PMID 37072838)
- [FASN protein co-treated with trametinib] affects cell population proliferation, in Melanocytes, Cell Line, Tumor (PMID 37072838)
- fatostatin affects the reaction [[BRAF protein affects the susceptibility to [dabrafenib co-treated with trametinib]] which affects cell population proliferation], in Skin, Cell Line, Tumor (PMID 29950559)
- ferrostatin-1 inhibits the reaction [Arsenic Trioxide promotes the reaction [[TVB-3664 co-treated with trametinib] results in decreased cell population proliferation]], in Melanocytes, Cell Line, Tumor (PMID 37072838)
- Hydrogen Peroxide promotes the reaction [[TVB-3664 co-treated with trametinib] results in decreased cell population proliferation], in Melanocytes, Cell Line, Tumor (PMID 37072838)
- [Linoleic Acid co-treated with alpha-Linolenic Acid] promotes the reaction [[TVB-3664 co-treated with trametinib] results in decreased cell population proliferation], in Melanocytes, Cell Line, Tumor (PMID 37072838)
- Oleic Acid inhibits the reaction [[TVB-3664 co-treated with trametinib] results in decreased cell population proliferation], in Melanocytes, Cell Line, Tumor (PMID 37072838)
- Proguanil promotes the reaction [[TVB-3664 co-treated with trametinib] results in decreased cell population proliferation], in Melanocytes, Cell Line, Tumor (PMID 37072838)
- RSL3 compound promotes the reaction [[TVB-3664 co-treated with trametinib] results in decreased cell population proliferation], in Melanocytes, Cell Line, Tumor (PMID 37072838)
- [soraphen A co-treated with trametinib] results in decreased cell population proliferation, in Melanocytes, Cell Line, Tumor (PMID 37072838)
- SRRT protein affects the reaction [trametinib results in decreased cell population proliferation], in Brain, Cell Line, Tumor (PMID 30542699)
- trametinib results in decreased cell population proliferation, in Brain, Cell Line, Tumor (PMID 30542699)
- [TVB-3664 co-treated with trametinib co-treated with Arsenic Trioxide] results in decreased cell population proliferation, in Melanocytes, Cell Line, Tumor (PMID 37072838)
- [TVB-3664 co-treated with trametinib] results in decreased cell population proliferation, in Melanocytes, Cell Line, Tumor (PMID 37072838)
- [4-nerolidylcatechol co-treated with Vemurafenib co-treated with trametinib] results in decreased cellular metabolic process, in Melanocytes, Cell Line, Tumor (PMID 30550954)
- [Chloroquine results in increased susceptibility to trametinib] which results in decreased cellular metabolic process, in Melanocytes, Cell Line, Tumor (PMID 30339727)
- [Dronabinol results in increased susceptibility to trametinib] which results in decreased cellular metabolic process, in Melanocytes, Cell Line, Tumor (PMID 30339727)
- NGFR protein affects the reaction [trametinib results in decreased cellular metabolic process], in Melanocytes, Cell Line, Tumor (PMID 30339727)
- [NGFR protein affects the reaction [trametinib results in decreased cellular metabolic process]] which affects the expression of and affects the lipidation of MAP1LC3B protein, in Melanocytes, Cell Line, Tumor (PMID 30339727)
- [NGFR protein affects the reaction [trametinib results in decreased cellular metabolic process]] which affects the expression of SQSTM1 protein, in Melanocytes, Cell Line, Tumor (PMID 30339727)
- [NVP-BKM120 co-treated with trametinib] results in decreased cellular metabolic process, in Pancreas, Cell Line, Tumor (PMID 36139627)
- [sotorasib co-treated with trametinib co-treated with NVP-BKM120] results in decreased cellular metabolic process, in Pancreas, Cell Line, Tumor (PMID 36139627)
- [sotorasib co-treated with trametinib] results in decreased cellular metabolic process, in Pancreas, Cell Line, Tumor (PMID 36139627)
- trametinib results in decreased cellular metabolic process, in Melanocytes, Cell Line, Tumor (PMID 30339727)
- trametinib results in decreased cellular metabolic process, in Pancreas, Cell Line, Tumor (PMID 36139627)
- [4-nerolidylcatechol co-treated with Vemurafenib co-treated with trametinib] results in decreased cellular response to chemical stimulus, in Melanocytes, Cell Line, Tumor (PMID 30550954)
- [dabrafenib co-treated with trametinib] results in increased lipid catabolic process, in Skin, Cell Line, Tumor (PMID 29950559)
- Arsenic Trioxide promotes the reaction [[[TVB-3664 co-treated with trametinib] results in increased lipid oxidation] which results in increased oxidation of C11-BODIPY(581-591)], in Melanocytes, Cell Line, Tumor (PMID 37072838)
- [TVB-3664 co-treated with trametinib co-treated with Arsenic Trioxide] results in increased lipid oxidation, in Melanocytes, Cell Line, Tumor (PMID 37072838)
- [[TVB-3664 co-treated with trametinib co-treated with Arsenic Trioxide] results in increased lipid oxidation] which results in increased abundance of Malondialdehyde, in Melanocytes, Cell Line, Tumor (PMID 37072838)
- [TVB-3664 co-treated with trametinib] results in increased lipid oxidation, in Melanocytes, Cell Line, Tumor (PMID 37072838)
- [[TVB-3664 co-treated with trametinib] results in increased lipid oxidation] which results in increased oxidation of C11-BODIPY(581-591), in Melanocytes, Cell Line, Tumor (PMID 37072838)
- [dabrafenib co-treated with trametinib] promotes the reaction [TVB-3664 results in decreased membrane organization], in Melanocytes, Cell Line, Tumor (PMID 37072838)
- [trametinib co-treated with 6-bromoindirubin-3'-oxime] results in increased negative regulation of apoptotic process, in Neoplastic Stem Cells (PMID 37116855)
- XAV939 inhibits the reaction [[trametinib co-treated with 6-bromoindirubin-3'-oxime] results in increased negative regulation of apoptotic process], in Neoplastic Stem Cells (PMID 37116855)
- GSK2141795 promotes the reaction [trametinib results in increased negative regulation of cell population proliferation], in Pancreas, Cell Line, Tumor (PMID 24978597)
- physapubescin B inhibits the reaction [trametinib results in increased negative regulation of cell population proliferation], in Stomach, Cell Line, Tumor (PMID 33035574)
- trametinib results in increased negative regulation of cell population proliferation, in Pancreas, Cell Line, Tumor (PMID 24978597)
- trametinib results in increased negative regulation of cell population proliferation, in Stomach, Cell Line, Tumor (PMID 33035574)
- trametinib promotes the reaction [[TVB-3664 affects palmitic acid biosynthetic process] which results in decreased abundance of Palmitic Acid], in Melanocytes, Cell Line, Tumor (PMID 37072838)
- trametinib promotes the reaction [physapubescin B results in increased positive regulation of apoptotic process], in Stomach, Cell Line, Tumor (PMID 33035574)
- [trametinib co-treated with 6-bromoindirubin-3'-oxime] results in increased positive regulation of canonical Wnt signaling pathway, in Neoplastic Stem Cells (PMID 37116855)
- [[trametinib co-treated with 6-bromoindirubin-3'-oxime] results in increased positive regulation of canonical Wnt signaling pathway] which results in increased positive regulation of stem cell population maintenance, in Neoplastic Stem Cells (PMID 37116855)
- XAV939 affects the reaction [[trametinib co-treated with 6-bromoindirubin-3'-oxime] results in increased positive regulation of canonical Wnt signaling pathway], in Neoplastic Stem Cells (PMID 37116855)
- XAV939 inhibits the reaction [[trametinib co-treated with 6-bromoindirubin-3'-oxime] results in increased positive regulation of canonical Wnt signaling pathway], in Neoplastic Stem Cells (PMID 37116855)
- [trametinib co-treated with 6-bromoindirubin-3'-oxime] results in increased positive regulation of cell migration, in Neoplastic Stem Cells (PMID 37116855)
- XAV939 inhibits the reaction [[trametinib co-treated with 6-bromoindirubin-3'-oxime] results in increased positive regulation of cell migration], in Neoplastic Stem Cells (PMID 37116855)
- [trametinib co-treated with 6-bromoindirubin-3'-oxime] results in increased positive regulation of cell population proliferation, in Neoplastic Stem Cells (PMID 37116855)
- XAV939 inhibits the reaction [[trametinib co-treated with 6-bromoindirubin-3'-oxime] results in increased positive regulation of cell population proliferation], in Neoplastic Stem Cells (PMID 37116855)
- [trametinib co-treated with 6-bromoindirubin-3'-oxime] results in increased positive regulation of stem cell population maintenance, in Neoplastic Stem Cells (PMID 37116855)
- [Linoleic Acid co-treated with alpha-Linolenic Acid] promotes the reaction [[TVB-3664 co-treated with trametinib] results in increased positive regulation of unsaturated fatty acid biosynthetic process], in Melanocytes, Cell Line, Tumor (PMID 37072838)
- Oleic Acid inhibits the reaction [[TVB-3664 co-treated with trametinib] results in increased positive regulation of unsaturated fatty acid biosynthetic process], in Melanocytes, Cell Line, Tumor (PMID 37072838)
- [TVB-3664 co-treated with trametinib] results in increased positive regulation of unsaturated fatty acid biosynthetic process, in Melanocytes, Cell Line, Tumor (PMID 37072838)
- Arsenic Trioxide promotes the reaction [[[TVB-3664 co-treated with trametinib] results in increased reactive oxygen species metabolic process] which results in increased abundance of Reactive Oxygen Species], in Melanocytes, Cell Line, Tumor (PMID 37072838)
- Arsenic Trioxide promotes the reaction [[[TVB-3664 co-treated with trametinib] results in increased reactive oxygen species metabolic process] which results in increased abundance of Superoxides], in Melanocytes, Cell Line, Tumor, Mitochondria (PMID 37072838)
- [TVB-3664 co-treated with trametinib] results in increased reactive oxygen species metabolic process, in Melanocytes, Cell Line, Tumor (PMID 37072838)
- [TVB-3664 co-treated with trametinib] results in increased reactive oxygen species metabolic process, in Melanocytes, Cell Line, Tumor, Mitochondria (PMID 37072838)
- [[TVB-3664 co-treated with trametinib] results in increased reactive oxygen species metabolic process] which results in increased abundance of Reactive Oxygen Species, in Melanocytes, Cell Line, Tumor (PMID 37072838)
- [[TVB-3664 co-treated with trametinib] results in increased reactive oxygen species metabolic process] which results in increased abundance of Superoxides, in Melanocytes, Cell Line, Tumor, Mitochondria (PMID 37072838)
- [physapubescin B results in increased response to antineoplastic agent] which results in increased susceptibility to trametinib, in Stomach, Cell Line, Tumor, Heterografts (PMID 33035574)
- [physapubescin B results in increased response to antineoplastic agent] which results in increased susceptibility to trametinib, in Stomach, Cell Line, Tumor (PMID 33035574)
